Pathway figure: Suggested cinnamic acid metabolic pathways in Aspergillus niger
Paper: Cinnamic Acid and Sorbic acid Conversion Are Mediated by the Same Transcriptional Regulator in Aspergillus niger. Ronnie J. M. Lubbers, et al. Front Bioeng Biotechnol. 2019;7:249. PMC6776626, F1

Caption: Suggested cinnamic acid metabolic pathways in Aspergillus niger. Arrows in black are observed metabolic conversions in literature and in gray are suggested conversions. Boxed in blue are characterized enzymes of A. niger involved in this metabolic pathway. Cinnamic acid decarboxylase (CdcA), Flavin prenyltransferase (PadA), sorbic acid decarboxylase regulator (SdrA), benzoate 4-monooxygenase (BphA), cytochrome P450 reductase (CprA). *FdcA is renamed to CdcA, see Discussion.
